iRC1080: Selenoamino acid metabolism
Organism: Chlamydomonas reinhardtii
18 reactions and 16 genes.

1. Se-Adenosylselenohomocysteine hydrolase (SEAHCYSHYD_1), EC 3.3.1.1
   H2O + Se-Adenosylselenohomocysteine <-> Adenosine + H+ + Selenohomocysteine  (cytosol)
   Genes: CRv4_Au5_s3_g11226_t1

2. O3-Acetyl-L-serine acetate-lyase (adding hydrogen sulfide), chloroplast (ACSERLh), EC 2.5.1.47
   O-Acetyl-L-serine + Selenide <-> Acetate + 2 H+ + Selenocysteine  (chloroplast)
   Genes: CRv4_Au5_s16_g6764_t1 or CRv4_Au5_s16_g6764_t2 or CRv4_Au5_s3_g10608_t1

3. O-Phosphorylhomoserine succinate-lyase (adding cysteine), chloroplast (PHOMSELCYSLh), EC 2.5.1
   H+ + O-Phospho-L-homoserine + Selenocysteine -> Phosphate + Selenocystathionine  (chloroplast)
   Genes: CRv4_Au5_s60_g12367_t1

4. Selenocystathionine L-homocysteine-lyase (deaminating), chloroplast (SELCYSTLh), EC 4.4.1.8
   H2O + Selenocystathionine -> H+ + Ammonium + Pyruvate + Selenohomocysteine  (chloroplast)
   Genes: CRv4_Au5_s16_g6444_t1

5. O-Succinyl-L-homoserine succinate-lyase (adding cysteine), chloroplast (SUCHMSSELCYSLh), EC 2.5.1.48
   Selenocysteine + O-Succinyl-L-homoserine -> Selenocystathionine + Succinate  (chloroplast)
   Genes: CRv4_Au5_s60_g12367_t1

6. O-Acetylhomoserine succinate-lyase (adding cysteine), chloroplast (ACHMSSELCYSLh), EC 2.5.1.48
   O Acetyl L homoserine + Selenocysteine -> Acetate + Selenocystathionine  (chloroplast)
   Genes: CRv4_Au5_s60_g12367_t1

7. Selenite:ferredoxin oxidoreductase, cytosol (SELTORc), EC 1.8.7.1
   6 Reduced ferredoxin + Selenite -> 6 Oxidized ferredoxin + 3 H2O + 6 H+ + Selenide  (cytosol)
   Genes: (CRv4_Au5_s8_g14777_t1 and CRv4_Au5_s1_g1092_t1) or (CRv4_Au5_s8_g14777_t1 and CRv4_Au5_s12_g2838_t1) or (CRv4_Au5_s8_g14777_t1 and CRv4_Au5_s6_g13230_t1)

8. O3-Acetyl-L-serine acetate-lyase (adding hydrogen sulfide), cytosol (ACSERL), EC 2.5.1.47
   O-Acetyl-L-serine + Selenide <-> Acetate + 2 H+ + Selenocysteine  (cytosol)
   Genes: CRv4_Au5_s16_g6345_t1 or CRv4_Au5_s16_g6764_t1 or CRv4_Au5_s16_g6764_t2 or CRv4_Au5_s3_g10608_t1 or CRv4_Au5_s8_g14815_t1

9. O-Phosphorylhomoserine succinate-lyase (adding cysteine), cytosol (PHOMSELCYSL), EC 2.5.1
   H+ + O-Phospho-L-homoserine + Selenocysteine -> Phosphate + Selenocystathionine  (cytosol)
   Genes: CRv4_Au5_s60_g12367_t1

10. Selenocystathionine L-homocysteine-lyase (deaminating), cytosol (SELCYSTL), EC 4.4.1.8
   H2O + Selenocystathionine -> H+ + Ammonium + Pyruvate + Selenohomocysteine  (cytosol)
   Genes: CRv4_Au5_s16_g6444_t1

11. Selenocysteine reductase (SELCYSLY2_1)
   H+ + Pyridoxine 5'-phosphate + Selenocysteine -> L-Alanine + Pyridoxal 5'-phosphate + Selenide  (cytosol)
   Genes: CRv4_Au5_s12_g3579_t1

12. O-Succinyl-L-homoserine succinate-lyase (adding cysteine), cytosol (SUCHMSSELCYSL), EC 2.5.1.48
   Selenocysteine + O-Succinyl-L-homoserine -> Selenocystathionine + Succinate  (cytosol)
   Genes: CRv4_Au5_s60_g12367_t1

13. O-Acetylhomoserine succinate-lyase (adding cysteine), cytosol (ACHMSSELCYSL), EC 2.5.1.48
   O Acetyl L homoserine + Selenocysteine -> Acetate + Selenocystathionine  (cytosol)
   Genes: CRv4_Au5_s60_g12367_t1

14. Selenite:ferredoxin oxidoreductase, mitochondria (SELTORm), EC 1.8.7.1
   6 Reduced ferredoxin + Selenite -> 6 Oxidized ferredoxin + 3 H2O + 6 H+ + Selenide  (mitochondria)
   Genes: CRv4_Au5_s8_g14777_t1 and CRv4_Au5_s12_g4262_t1

15. O3-Acetyl-L-serine acetate-lyase (adding hydrogen sulfide), mitochondria (ACSERLm), EC 2.5.1.47
   O-Acetyl-L-serine + Selenide <-> Acetate + 2 H+ + Selenocysteine  (mitochondria)
   Genes: CRv4_Au5_s16_g6764_t1 or CRv4_Au5_s16_g6764_t2 or CRv4_Au5_s3_g10608_t1 or CRv4_Au5_s8_g14815_t1

16. Selenide, water dikinase (SLDK), EC 2.7.9.3
   ATP + H2O + Selenide -> AMP + 2 H+ + Phosphate + Selenophosphate  (mitochondria)

17. Selenocysteine synthase (SLCS), EC 2.9.1.1
   Selenophosphate + L-Seryl-tRNA(Sec) -> Phosphate + L-Selenocysteinyl-tRNA(Sec)  (mitochondria)

18. Selenocysteine---tRNA ligase (SECYSTL), EC 6.1.1.11
   ATP + L-Serine + TRNA(SeCys) -> AMP + Diphosphate + L-Seryl-tRNA(Sec)  (mitochondria)
   Genes: CRv4_Au5_s2_g8460_t1 or CRv4_Au5_s3_g10935_t1

Genes: CRv4_Au5_s16_g6764_t1, CRv4_Au5_s16_g6764_t2, CRv4_Au5_s3_g10608_t1, CRv4_Au5_s8_g14815_t1, CRv4_Au5_s60_g12367_t1, CRv4_Au5_s3_g11226_t1, CRv4_Au5_s12_g3579_t1, CRv4_Au5_s16_g6345_t1, CRv4_Au5_s16_g6444_t1, CRv4_Au5_s8_g14777_t1, CRv4_Au5_s1_g1092_t1, CRv4_Au5_s12_g2838_t1, CRv4_Au5_s6_g13230_t1, CRv4_Au5_s12_g4262_t1, CRv4_Au5_s2_g8460_t1, CRv4_Au5_s3_g10935_t1